Pathway: glycine biosynthesis
Organism: Ruegeria sp. (strain TM1040) (Silicibacter sp.)

Class: Amino-acid biosynthesis

Sub-pathway: glycine from L-serine
Step 1 of 1: Serine hydroxymethyltransferase, gene glyA (TM1040_1579), UniProt Q1GGA4, EC 2.1.2.1
  (6R)-5,10-methylene-5,6,7,8-tetrahydrofolate + glycine + H2O = (6S)-5,6,7,8-tetrahydrofolate + L-serine [RHEA:15481]
  Cofactors: pyridoxal 5'-phosphate
  Location: Cytoplasm
  Function: Catalyzes the reversible interconversion of serine and glycine with tetrahydrofolate (THF) serving as the one-carbon carrier. This reaction serves as the major source of one-carbon groups required for the biosynthesis of purines, thymidylate, methionine, and other important biomolecules. Also exhibits THF-independent aldolase activity toward beta-hydroxyamino acids, producing glycine and aldehydes, via a retro-aldol mechanism.
  Evidence for the pathway: by sequence model
